Organism: Mus musculus
Source: miRTarBase
Content: experimentally tested microRNA to target interactions; genes are those of the organism named

Weak evidence from HITS-CLIP, PMID 21258322 (5):
2900026A02Rik, Chlsn, Kcnt1, Rassf4, Zfp866

Weak evidence from HITS-CLIP, PMID 23597149 (1):
Itgav

Weak evidence from HITS-CLIP, PMID 25083871 (4):
- Creb5 (cAMP responsive element binding protein 5)
- Eno2 (enolase 2, gamma neuronal)
- Fam114a1 (family with sequence similarity 114, member A1)
- Rdh1 (retinol dehydrogenase 1 (all trans))

microRNA: mmu-miR-1190
